Reaction: butanoyl-CoA + cholesterol = butanoyl-cholesterol + CoA
Mass and charge balanced.
Compounds:
- butanoyl-CoA (MNXM1104300; chebi:57371), C25H38N7O17P3S, charge -4, SMILES CCCC(=O)SCCNC(=O)CCNC(=O)[C@H](O)C(C)(C)COP(=O)([O-])OP(=O)([O-])OC[C@H]1O[C@@H](N2C=NC3=C2N=CN=C3N)[C@H](O)[C@@H]1OP(=O)([O-])[O-]
- cholesterol (MNXM726122; chebi:16113), C27H46O, charge 0, SMILES CC(C)CCC[C@@H](C)[C@H]1CC[C@H]2[C@@H]3CC=C4C[C@@H](O)CC[C@]4(C)[C@H]3CC[C@]12C
- butanoyl-cholesterol (MNXM496799; slm:000500253), C31H52O2, charge 0, SMILES CCCC(=O)O[C@H]1CC[C@@]2(C)C(=CC[C@H]3[C@@H]4CC[C@H]([C@H](C)CCCC(C)C)[C@@]4(C)CC[C@@H]32)C1
- CoA (MNXM727276; chebi:57287), C21H32N7O16P3S, charge -4, SMILES CC(C)(COP(=O)([O-])OP(=O)([O-])OC[C@H]1O[C@@H](N2C=NC3=C2N=CN=C3N)[C@H](O)[C@@H]1OP(=O)([O-])[O-])[C@@H](O)C(=O)NCCC(=O)NCCS

The same reaction in each source database:
- MetaCyc: butanoyl-CoA + cholesterol => cholesteryl butanoate + coenzyme A

Names: sterol O-acyltransferase
EC numbers: 2.3.1.26 (sterol O-acyltransferase)
Source identifiers: MetaCyc RXN-20228
MetaNetX MNXR164667
